One subsystem of Jerby2010_Liver_Metabolism (BioModels MODEL1009150002), a genome-scale metabolic model of an unnamed organism: 1 reaction and 1 gene.

1. biotinidase (biotin), extracellular, EC 3.5.1.12
   Biocytin + H2O -> Biotin + L-Lysine  (extracellular)
   Genes: 686.1

Subsystem: Biotin Metabolism